Klrc1 (MGI:MGI:1336161)
Organism: Mus musculus
Type: Gene Ontology causal activity model

Other statements:
- Klrc1 (located in external side of plasma membrane) [direct assay: PMID 23610400]